Mouse Ext1 PMID:14605369
GO-CAM causal activity model. Organism: Mus musculus.

Activities:
1. activity of Ext1 [mutant phenotype: PMID 14605369]
   is causally upstream of or within, positive effect (+) axon guidance [mutant phenotype: PMID 14605369]
2. activity of Ext1 [mutant phenotype: PMID 14605369]
   is causally upstream of or within, positive effect (+) brain development [mutant phenotype: PMID 14605369]

Gene products: Ext1